Data on one enzyme class from the literature (BRENDA)
Reaction and mechanism in Comamonas testosteroni: 3-hydroxybenzoate + NADPH + H+ + O2 = 3,4-dihydroxybenzoate + NADP+ + H2O (structural variations in the catalytic action, reaction mechanism) [Hiromoto 2006b]
Natural substrates and products in Comamonas testosteroni: 3-hydroxybenzoate + [reduced NADPH-hemoprotein reductase] + O2 -> 3,4-dihydroxybenzoate + [oxidized NADPH-hemoprotein reductase] + H2O [Chen 1998, Michalover 1973, Chen 1997]; 3-hydroxybenzoate + NADH + O2 -> 3,4-dihydroxybenzoate + NAD+ + H2O (initial step of the degradation in the meta-cleavage pathway leading to tricarboxylic acid cycle intermediates, MobR negatively regulates the expression of mobA, the repression is relieved by binding of 3-hydroxybenzoate) [Hiromoto 2006a]; 3-hydroxybenzoate + NADH + O2 -> 3,4-dihydroxybenzoate + NAD+ + H2O [Hiromoto 2006b]; 3-hydroxybenzoate + NADPH + H+ + O2 -> 3,4-dihydroxybenzoate + NADP+ + H2O (product: i.e. procatechuate) [Chang 2008]; 4-hydroxybenzoate + NADPH + H+ + O2 -> 3,4-dihydroxybenzoate + NADP+ + H2O (low activity; product: i.e. procatechuate) [Chang 2008]; 3-hydroxybenzoate + NADPH + H+ + O2 -> 3,4-dihydroxybenzoate + NADP+ + H2O [Westphal 2021]
Substrates and products in Comamonas testosteroni: gentisate + NADPH + O2 -> ? [Chen 1998, Chen 1997]; 2,3-dihydroxybenzoate + NADPH + O2 -> ? [Michalover 1973, Chen 1997]; 2,5-dihydroxybenzoate + NADPH + O2 -> ? [Michalover 1973]; 2-fluoro-5-hydroxybenzoate + NADPH + O2 -> ? [Michalover 1973]; 3,5-dihydroxybenzoate + NADPH + O2 -> ? [Michalover 1973]; 3-hydroxyanthranilate + NADPH + O2 -> ? [Michalover 1973]; 3-hydroxybenzoate + NADH + O2 -> 3,4-dihydroxybenzoate + NAD+ + H2O [Michalover 1973, Hiromoto 2006a]; 4-fluoro-3-hydroxybenzoate + NADPH + O2 -> ? [Michalover 1973]; 3-hydroxybenzoate + NADH + O2 -> 3,4-dihydroxybenzoate + NAD+ + H2O (substrate recognition and substrate-binding site structure and involved residues, overview) [Hiromoto 2006b]; the enzyme has a large tunnel for substrate and oxygen access to the active site [Hiromoto 2006b]; enzyme 3HB4H catalyzes an ortho-hydroxylation reaction [Westphal 2021]
Cofactors in Comamonas testosteroni: FAD (flavoprotein) [Chen 1998, Michalover 1973, Chen 1997]; NADPH (specific requirement for NADPH) [Chen 1998, Chen 1997]; NADH (poor substitute for NADPH) [Michalover 1973]; NADPH [Michalover 1973, Hiromoto 2006a, Hiromoto 2006b, Westphal 2021]; FAD [Hiromoto 2006a, Westphal 2021]; FAD (binding site structure) [Hiromoto 2006b]
Metals and ions in Comamonas testosteroni: xenon (binding structure of xenon atoms, crystal structure, overview) [Hiromoto 2006b]
Activators (+) in Comamonas testosteroni: the enzyme is specifically induced by 3-hydroxybenzoate, no activation by 4-hydroxybenzoate [Hiromoto 2006a]; 3-hydroxybenzoate binds to the transcriptional regulator MobR as a ligand, resulting in an efficient induction of gene mobA, that encodes a 3-hydroxybenzoate 4-hydroxylase [Yoshida 2007]
Inhibitors (-) in Comamonas testosteroni: 4-hydroxy-3-iodomethylbenzoate (inhibition not reversed in presence of dithiotreitol) [Chen 1998]; iodoacetamide (inhibition reversed in presence of dithiotreitol) [Chen 1998]; N-iodosuccinimide (inhibition reversed in presence of dithiotreitol) [Chen 1998]; o-Iodosobenzoate (inhibition reversed in presence of dithiotreitol) [Chen 1998]; MobR (a 42 kDa dimeric transcriptional regulator of the MarR family, encoded by an open reading frame mobR in the upstream region of mobA, binds to the target DNA and negatively regulates the expression of mobA, the repression is relieved by binding of 3-hydroxybenzoate, binding kinetics, overview) [Hiromoto 2006a]; 4-chloromercuribenzoate [Hiromoto 2006b]; MobR from Comamonas testosteroni KH122-3s is a member of the MarR family of transcriptional regulators, binds to DNA, and functions as a repressor for the mobA gene, that encodes a 3-hydroxybenzoate 4-hydroxylase, MobR is inactivated at a high concentration of 2,5-dihydroxybenzoate, 2,3-dihydroxybenzoate, 3-hydroxybenzoate and 3,5-dihydroxybenzoate [Yoshida 2007]
KM in Comamonas testosteroni: 0.02 mM for NADPH (+ 2-fluoro-5-hydroxybenzoate) [Michalover 1973]; 0.03 mM for 3-hydroxybenzoate (cosubstrate NADPH) [Michalover 1973]; 0.04 mM for 3,5-Dihydroxybenzoate (cosubstrate NADPH) [Michalover 1973]; 0.05 mM for NADPH (cosubstrates 3-hydroxyanthranilate or 3,5-dihydroxybenzoate) [Michalover 1973]; 0.06 mM for 2,3-Dihydroxybenzoate (cosubstrate NADPH) [Michalover 1973]; 0.07 mM for NADPH (cosubstrates 3-hydroxybenzoate or 2,3-dihydroxybenzoate) [Michalover 1973]; 0.12 mM for 4-Fluoro-3-hydroxybenzoate (cosubstrate NADPH) [Michalover 1973]; 0.14 mM for NADPH (+ 2,5-dihydroxybenzoate) [Michalover 1973]; 0.15 mM for NADPH (+ 4-fluoro-3-hydroxybenzoate) [Michalover 1973]; 0.5 mM for 2,5-Dihydroxybenzoate (cosubstrate NADPH) [Michalover 1973]; 3 mM for NADH (cosubstrate 3-hydroxybenzoate) [Michalover 1973]; 0.03 mM for NADPH [Chen 1997]; 0.03 mM for m-Hydroxybenzoate [Chen 1997]
Specific activity in Comamonas testosteroni: 6.03 µmol/min/mg [Chen 1998]; 11.8 µmol/min/mg [Michalover 1973]; 5.17 µmol/min/mg [Chen 1997]; 0.002 µmol/min/mg (uninduced wild-type strain) [Hiromoto 2006a]; 0.055 µmol/min/mg (wild-type strain induced by 3-hydroxybenzoate) [Hiromoto 2006a]
Function in Comamonas testosteroni: evolution (phylogenetic analysis of FAD-dependent 4-hydroxybenzoate hydroxylases and 3-hydroxybenzoate 4-hydroxylase, phylogenetic analysis and tree, overview. Enzyme structure analysis and comparisons (PDB ID pdb: 2dkh). Enzyme 3HB4H is missing a flexible loop, which is involved in flavin movement and closing-off the active site. In 3HB4H, the conserved tyrosine 222 makes a hydrogen bond with the hydroxyl group of the phenolic substrate, substrate binding pocket and structure-function analysis, homology modeling, overview. Residues Asp75 and Tyr271 might enhance the electron donating capacity of the hydroxyl group of 3-hydroxybenzoate (3-HB). The carboxyl group of 3-HB preferentially interacts with the side chains of His135 and Lys247. This ionic interaction is proposed to determine the orientation of bound substrate) [Westphal 2021]; FAD-dependent hydroxybenzoate hydroxylase enzymes structure comparisons, overview [Westphal 2021]
Source tissue in Comamonas testosteroni: the aerobic soil bacterium that utilizes 3-hydroxybenzoate as a sole carbon and energy source [Hiromoto 2006a]
Variants in Comamonas testosteroni: A400G (random mutagenesis, the substitution confers the ability to the mutant enzyme to transform 3-aminophenol to a related substituted catechol) [Chang 2008]; D416A (random mutagenesis, the substitution confers the ability to the mutant enzyme to transform 3-aminophenol to a related substituted catechol) [Chang 2008]; H135P (random mutagenesis, the substitution confers the ability to the mutant enzyme to transform 3-aminophenol to a related substituted catechol) [Chang 2008]; K326I (random mutagenesis, the substitution confers the ability to the mutant enzyme to transform phenol to catechol) [Chang 2008]; screening of random mutants from a cosmid library for altered substrate specificities [Chang 2008]; V257A (random mutagenesis, the substitution confers the ability to the mutant enzyme to transform phenol to catechol, the mutant is also active with resorcinol, hydroquinone, p-hydroxybenzoate, 2,5-dihydroxybenzoate, 3,4-dihydroxybenzoate, 3-chlorophenol, 4-chlorophenol, 4-chlororesorcinol, and 4-nitrophenol) [Chang 2008]; V257A (a directed evolution study reveals that 3HB4H from Comamonas testosteroni strain GZ39 is considerably active with 4-hydroxybenzoate and that this activity increases in the V257A variant. The same variant slowly converts phenol to catechol, an activity not observed with the wild-type enzyme) [Westphal 2021]
Subunits in Comamonas testosteroni: x * 71000, SDS-PAGE [Chen 1998, Chen 1997]; dimer (the enzyme forms an active homodimer with crystallographic 2-fold symmetry, in which each subunit consists of the first two domains comprising an active site and the C-terminal domain involved in oligomerization) [Hiromoto 2006b]; the enzyme has a large tunnel, connecting the substrate binding pocket to the protein surface, for substrate and oxygen access to the active site, fold of the catalytic domain and the active-site architecture, including the FAD and substrate-binding sites, overview [Hiromoto 2006b]
Molecular weight in Comamonas testosteroni: 71000 Da (x * 71000, SDS-PAGE) [Chen 1998, Chen 1997]; 145000 Da (sedimentation equilibrium centrifugation) [Michalover 1973]
pH optimum in Comamonas testosteroni: 6.2 (in potassium phosphate buffer) [Chen 1998]; 7.3 (in Tris-HCl buffer) [Chen 1998]
Temperature optimum in Comamonas testosteroni: 30 °C (assay at) [Michalover 1973]; 24 °C (assay at) [Hiromoto 2006a]
Crystal structure in Comamonas testosteroni: 1.4-1.6 M ammonium sulfate, 4-8% dioxane, pH 6.5 [Chen 1998]; purified native enzyme in complex with substrate 3-hydroxybenzoate or inhibitor 4-chloromercuribenzoate, and as Xe-derivative, sitting drop vapour diffusion method, 10 mg/ml in 25 mM phosphate buffer, pH 7.5, containing 0.3 mM 3-hydroxybenzoate, mixed with an equal volume of a reservoir solution consisting of 0.1 M MES, pH 6.5, 1.3 M ammonium sulfate, and 6% v/v 1,4-dioxane, 20°C, X-ray diffraction structure determination and analysis at 1.8 A and 2.5 A resolution, respectively [Hiromoto 2006b]
Cloning in Comamonas testosteroni: gene mobA, promoter study, primer extension method, transription regulation/repression by MobR, genetic organization, overview, overexpression of mobA and of a mobA-mobR fusion construct in Escherichia coli [Hiromoto 2006a]; DNA and amino acid sequence determination and analysis, sequence comparisons [Hiromoto 2006b]; gene mobA, DNA and amino acid sequence determination and analysis, expression of wild-type and mutant enzymes in Escherichia coli [Chang 2008]; gene mobA, phylogenetic analysis [Westphal 2021]
Natural substrates and products in Aspergillus niger: 3-hydroxybenzoate + [reduced NADPH-hemoprotein reductase] + O2 -> 3,4-dihydroxybenzoate + [oxidized NADPH-hemoprotein reductase] + H2O [Kumar 1973]
Substrates and products in Aspergillus niger: 3-hydroxybenzoate + NADPH + H+ + O2 <=> 3,4-dihydroxybenzoate + NADP+ + H2O [Kumar 1973]
Cofactors in Aspergillus niger: FAD (flavoprotein) [Kumar 1973]; NADPH [Kumar 1973]
Inhibitors (-) in Aspergillus niger: diethyldithiocarbamate [Kumar 1973]; heavy metal ions [Kumar 1973]; m-Aminobenzoate [Kumar 1973]; N-ethylmaleimide [Kumar 1973]; o-phenanthroline [Kumar 1973]; p-hydroxymercuribenzoate [Kumar 1973]; Salicylaldoxime [Kumar 1973]
KM in Aspergillus niger: 0.19 mM for 3-hydroxybenzoate [Kumar 1973]; 0.2 mM for NADPH [Kumar 1973]
Source tissue in Aspergillus niger: mycelium [Kumar 1973]
pH optimum in Aspergillus niger: 7.2 [Kumar 1973]
Temperature optimum in Aspergillus niger: 30 °C (assay at) [Kumar 1973]
Stability in Aspergillus niger: 2-mercaptoethanol stabilizes [Kumar 1973]
Purification in Aspergillus niger: partial [Kumar 1973]
Natural substrates and products in Comamonas testosteroni KH122-3s: 3-hydroxybenzoate + NADH + O2 -> 3,4-dihydroxybenzoate + NAD+ + H2O (initial step of the degradation in the meta-cleavage pathway leading to tricarboxylic acid cycle intermediates, MobR negatively regulates the expression of mobA, the repression is relieved by binding of 3-hydroxybenzoate) [Hiromoto 2006a]; 3-hydroxybenzoate + NADH + O2 -> 3,4-dihydroxybenzoate + NAD+ + H2O [Hiromoto 2006b]
Substrates and products in Comamonas testosteroni KH122-3s: 3-hydroxybenzoate + NADH + O2 -> 3,4-dihydroxybenzoate + NAD+ + H2O [Hiromoto 2006a]; 3-hydroxybenzoate + NADH + O2 -> 3,4-dihydroxybenzoate + NAD+ + H2O (substrate recognition and substrate-binding site structure and involved residues, overview) [Hiromoto 2006b]; the enzyme has a large tunnel for substrate and oxygen access to the active site [Hiromoto 2006b]
Natural substrates and products in Bacillus sp. (in: Bacteria): 3-hydroxybenzoate + [reduced NADPH-hemoprotein reductase] + O2 -> 3,4-dihydroxybenzoate + [oxidized NADPH-hemoprotein reductase] + H2O [Mashetty 1996]
Substrates and products in Bacillus sp. (in: Bacteria): 3-hydroxybenzoate + NADPH + H+ + O2 -> 3,4-dihydroxybenzoate + NADP+ + H2O [Mulla 2016]
Cofactors in Bacillus sp. (in: Bacteria): FAD (flavoprotein) [Mashetty 1996]
Specific activity in Bacillus sp. (in: Bacteria): 0.01 µmol/min/mg [Mashetty 1996]
Function in Bacillus sp. (in: Bacteria): metabolism (the enzyme is involved in the degradation of the environmental pollutant 3-chlorobenzoate) [Mulla 2016]
Substrates and products in Bacillus sp. (in: Bacteria) OS13: 3-hydroxybenzoate + NADPH + H+ + O2 -> 3,4-dihydroxybenzoate + NADP+ + H2O [Mulla 2016]

Enzyme: EC 1.14.13.23: 3-hydroxybenzoate 4-monooxygenase.
Synonyms: 3-hydroxybenzoate 4-hydroxylase, 3-hydroxybenzoate hydroxylase, EC 1.14.99.13, m-hydroxybenzoate hydroxylase, MHBH, MobA, oxygenase, 3-hydroxybenzoate 4-mono-
KEGG pathways: Benzoate degradation; Microbial metabolism in diverse environments; Polycyclic aromatic hydrocarbon degradation
MetaCyc pathways: m-cresol degradation
Protein in Comamonas testosteroni: studied in [Chen 1998, Michalover 1973, Chen 1997, Hiromoto 2006a]; mobA (Q6SSJ6) [Hiromoto 2006b, Westphal 2021]; mobA (Q6SSJ6) (gene mobA) [Yoshida 2007, Chang 2008]
Names used in Comamonas testosteroni: 3-hydroxybenzoate hydroxylase [Hiromoto 2006a, Hiromoto 2006b, Yoshida 2007]; MobA [Hiromoto 2006a, Chang 2008, Westphal 2021]; MHBH [Hiromoto 2006b]; 3-hydroxybenzoate 4-hydroxylase [Yoshida 2007, Westphal 2021]; m-hydroxybenzoate hydroxylase [Chang 2008]; 3HB4H [Westphal 2021]; FAD-dependent 4-hydroxybenzoate hydroxylase [Westphal 2021]
Protein in Aspergillus niger: studied in [Kumar 1973]
Protein in Comamonas testosteroni KH122-3s: studied in [Hiromoto 2006a]; mobA (Q6SSJ6) [Hiromoto 2006b]; mobA (Q6SSJ6) (gene mobA) [Yoshida 2007]
Protein in Bacillus sp. (in: Bacteria): studied in [Mashetty 1996, Mulla 2016]
Names used in Bacillus sp. (in: Bacteria): 3-hydroxybenzoate-4-hydroxylase [Mulla 2016]
Protein in Bacillus sp. (in: Bacteria) OS13: studied in [Mulla 2016]

References:
[Chen 1998] Chen, R.; Oki, H.; Scott, R.P.; Yamaguchi, H.; Kusunoki, M.; Matsuura, Y.; Chaen, H.; Tsugita, A.; Hosokawa, K. Crystallization and further characterization of meta-hydroxybenzoate 4-hydroxylase from Comamonas testosteroni (1998), Res. Commun. Biochem. Cell Mol. Biol., 2, 253-274.
[Michalover 1973] Michalover, J.M.; Ribbons, D.W. 3-Hydroxybenzoate 4-hydroxylase from Pseudomonas testosteroni (1973), Biochem. Biophys. Res. Commun., 55, 888-896.
[Kumar 1973] Kumar, R.P.; Rao, P.V.S.; Vaidyanathan, C.S. m-Hydroxybenzoate 4-hydroxylase from Aspergillus niger: purification and properties (1973), Indian J. Biochem. Biophys., 10, 184-190.
[Mashetty 1996] Mashetty, S.B.; Manohar, S.; Karegoudar, T.B. Degradation of 3-hydroxybenzoic acid by a Bacillus species (1996), Indian J. Biochem. Biophys., 33, 145-148.
[Chen 1997] Chen, R.; Oki, H.; Chaen, H.; Hosokawa, K. Studies on m-hydroxybenzoate 4-hydroxylase from Comamonas testosteroni I. Purification and characterization (1997), Res. Commun. Biochem. Cell Mol. Biol., 1, 304-322.
[Hiromoto 2006a] Hiromoto, T.; Matsue, H.; Yoshida, M.; Tanaka, T.; Higashibata, H.; Hosokawa, K.; Yamaguchi, H.; Fujiwara, S. Characterization of MobR, the 3-hydroxybenzoate-responsive transcriptional regulator for the 3-hydroxybenzoate hydroxylase gene of Comamonas testosteroni KH122-3s (2006), J. Mol. Biol., 364, 863-877.
[Hiromoto 2006b] Hiromoto, T.; Fujiwara, S.; Hosokawa, K.; Yamaguchi, H. Crystal structure of 3-hydroxybenzoate hydroxylase from Comamonas testosteroni has a large tunnel for substrate and oxygen access to the active site (2006), J. Mol. Biol., 364, 878-896.
[Yoshida 2007] Yoshida, M.; Hiromoto, T.; Hosokawa, K.; Yamaguchi, H.; Fujiwara, S. Ligand specificity of MobR, a transcriptional regulator for the 3-hydroxybenzoate hydroxylase gene of Comamonas testosteroni KH122-3s (2007), Biochem. Biophys. Res. Commun., 362, 275-280.
[Chang 2008] Chang, H.K.; Zylstra, G.J. Examination and expansion of the substrate range of m-hydroxybenzoate hydroxylase (2008), Biochem. Biophys. Res. Commun., 371, 149-153.
[Mulla 2016] Mulla, S.; Bangeppagari, M.; Mahadevan, G.; Eqani, S.; Sajjan, D.; Tallur, P.; Megadi, V.; Ninnekar, H. Biodegradation of 3-chlorobenzoate and 3-hydroxybenzoate by polyurethane foam immobilized cells of Bacillus sp. OS13 (2016), J. Environ. Chem. Eng., 4, 1423-1431 .
[Westphal 2021] Westphal, A.H.; Tischler, D.; van Berkel, W.J.H. Natural diversity of FAD-dependent 4-hydroxybenzoate hydroxylases (2021), Arch. Biochem. Biophys., 702, 108820 .